Citric acid cycle (TCA cycle)

Organism: Homo sapiens
Source: Reactome R-HSA-71403; GO: tricarboxylic acid cycle (GO:0006099)

In the citric acid or tricarboxylic acid (TCA) cycle, the acetyl group of acetyl CoA (derived primarily from oxidative decarboxylation of pyruvate, beta-oxidation of long-chain fatty acids, and catabolism of ketone bodies and several amino acids) can be completely oxidized to CO2 in reactions that also yield one high-energy phosphate bond (as GTP or ATP) and four reducing equivalents (three NADH + H+, and one FADH2). Then, the electron transport chain oxidizes NADH and FADH2 to yield nine more high-energy phosphate bonds (as ATP). All reactions of the citric acid cycle take place in the mitochondrion.
Eight canonical reactions mediate the synthesis of citrate from acetyl-CoA and oxaloacetate and the metabolism of citrate to re-form oxaloacetate. Three reactions are reversible: the interconversions of citrate and isocitrate, of fumarate and malate, and of malate and oxaloacetate. The reverse reactions are irrelevant under normal physiological conditions but appear to have a role in glucose- and glutamine-stimulated insulin secretion (Zhang et al., 2020) and cancer metabolism (e.g., Jiang et al., 2016). Succinate synthesis from succinyl-CoA can be coupled to the phosphorylation of either GDP (the canonical reaction) or ADP; we annotate both reactions. Two mitochondrial isocitrate dehydrogenase isozymes catalyze the oxidative decarboxylation of isocitrate to form alpha-ketoglutarate (2-oxoglutarate): IDH3 catalyzes the canonical reaction coupled to the reduction of NAD+, while IDH2 catalyzes the same reaction coupled to the reduction of NADP+, a reaction whose normal physiological function is unclear. Both reactions are annotated.
The cyclical nature of the reactions responsible for the oxidation of acetate was first suggested by Hans Krebs from biochemical studies of pigeon breast muscle (Krebs et al., 1938; Krebs and Eggleston, 1940). Ochoa and colleagues studied many molecular details of individual reactions, mainly by studying enzymes purified from pig hearts (Ochoa, 1980). While the human homologs of these enzymes have all been identified, their biochemical characterization has, in general, been limited, and many molecular details of the human reactions are inferred from those worked out in studies of the model systems.
Studies examining the impact of elevated citric acid cycle intermediates such as succinate and fumarate led to the recognition of the role of metabolites in driving cancer progression ('oncometabolites') (Pollard et al., 2005; reviewed in Hayashi et al., 2018). The role of TCA enzymes in disease was reviewed by Kang et al., 2021.
PMID: 34884868, 16746585, 15987702, 33321098, 16747180, 6773467, 27049945, 30844107

Parent pathway: Aerobic respiration and respiratory electron transport
Child pathways:
- Succinyl-CoA Biosynthesis
- Maturation of TCA enzymes and regulation of TCA cycle

Steps in order:

Step 1: SUCLG1/G2 cleaves succinyl-CoA
GDP + SUCC-CoA + Pi → SUCCA + CoA + GTP
Location: mitochondrial matrix
Catalysed by: SUCLG1:SUCLG2, succinate-CoA ligase (GDP-forming) activity (EC 6.2.1.4)
Mitochondrial succinate CoA ligase (GDP-forming) catalyzes the reversible conversion of succinyl CoA to succinate plus Coenzyme A, coupled to the conversion of GDP and orthophosphate to GTP. The enzyme is a heterodimer containing SUCLG1 and SUCLG2 monomers.
The enzyme catalyzing the reaction in vertebrates is a heterodimer that occurs in two isoforms. The enzymes have been purified from pigeon and rat tissue and characterized in detail. Both isoforms, an alpha:betaA heterodimer and an alpha:betaG heterodimer, catalyze the reversible conversion of succinyl CoA to succinate plus Coenzyme A. The alpha:betaA heterodimer couples this conversion to the synthesis of ATP from ADP and orthophosphate, while the alpha:betaG heterodimer couples it to the synthesis of GTP from GDP and orthophosphate (Johnson et al. 1998a,b; Lambeth et al. 2004). Consistent with these results in model systems, patients homozygous for a mutant allele of the gene encoding the ADP enzyme beta subunit, SUCLA2, are deficient in succinyl CoA ligase activity (Elpeleg et al. 2005).
Both isoforms are found in vivo, and appear to be expressed at different levels in various tissues. Their relative contributions to the flux of carbon atoms through the TCA cycle are unknown. Genetic and biochemical data suggest that the alpha:betaA isoform may be required to catalyze the reverse reaction, conversion of succinate, Coenzyme A, and ATP to succinyl CoA, ADP, and orthophosphate for heme biosynthesis (Furuyama and Sassa 2000).
Mutations in SUCLG1 are the cause of the infantile metabolic disease named mitochondrial DNA depletion syndrome 9 (MTDPS9; MIM:245400; reviewed by Molaei Ramsheh et al., 2020).
Where:
  SUCC-CoA = succinyl-CoA(5-)
  SUCCA = succinate(2-)
  CoA = coenzyme A(4-)
  SUCLG1:SUCLG2 = complex of SUCLG1, SUCLG2:Mg2+
  SUCLG2:Mg2+ = complex of SUCLG2, Mg2+
PMID: 9765291, 33230783, 9765290, 17668387, 10727444, 15234968, 13181903
Follows, from another pathway: MUT isomerises L-MM-CoA to SUCC-CoA (in Propionyl-CoA catabolism); OGDH dimer decarboxylates 2-OG (in Succinyl-CoA Biosynthesis)
Followed by: step 3
Leads on, in another pathway, to: Succinate + Q10 => Fumarate + Q10H2 (in Respiratory electron transport)

Step 2: SUCLG1/A2 cleaves succinyl-CoA
SUCC-CoA + Pi + ADP → ATP + SUCCA + CoA
Location: mitochondrial matrix
Catalysed by: SUCLA2:SUCLG1, succinate-CoA ligase (ADP-forming) activity (EC 6.2.1.5)
Mitochondrial succinate CoA ligase (ADP-forming) catalyzes the reversible conversion of succinyl CoA to succinate plus Coenzyme A, coupled to the conversion of ADP and orthophosphate to ATP.
The enzyme catalyzing the reaction in vertebrates is a heterodimer of SUCLG1 and SUCLA2 that occurs in two isoforms. The enzymes have been purified from pigeon and rat tissue and characterized in detail. Both isoforms, an alpha:betaA heterodimer and an alpha:betaG heterodimer, catalyze the reversible conversion of succinyl CoA to succinate plus Coenzyme A. The alpha:betaA heterodimer couples this conversion to the synthesis of ATP from ADP and orthophosphate, while the alpha:betaG heterodimer couples it to the synthesis of GTP from GDP and orthophosphate (Johnson et al. 1998a,b; Lambeth et al. 2004). Consistent with these results in model systems, patients homozygous for a mutant allele of the gene encoding the ADP enzyme beta subunit, SUCLA2, are deficient in succinyl CoA ligase activity (Elpeleg et al. 2005).
Both isoforms are found in vivo, and appear to be expressed at different levels in various tissues. Their relative contributions to the flux of carbon atoms through the TCA cycle are unknown. Genetic and biochemical data suggest that the alpha:betaA isoform may be required to catalyze the reverse reaction, conversion of succinate, Coenzyme A, and ATP to succinyl CoA, ADP, and orthophosphate for heme biosynthesis (Furuyama and Sassa 2000).
Mutations in SUCLG1 are the cause of the infantile metabolic disease named mitochondrial DNA depletion syndrome 9 (MTDPS9; MIM:245400; reviewed by Molaei Ramsheh et al., 2020).
Where:
  SUCLA2:SUCLG1 = complex of SUCLG1, SUCLA2:Mg2+
  SUCLA2:Mg2+ = complex of SUCLA2, Mg2+
PMID: 9765291, 33230783, 9765290, 15877282, 10727444, 15234968, 13181903
Follows, from another pathway: MUT isomerises L-MM-CoA to SUCC-CoA (in Propionyl-CoA catabolism); OGDH dimer decarboxylates 2-OG (in Succinyl-CoA Biosynthesis)
Followed by: step 3
Leads on, in another pathway, to: Succinate + Q10 => Fumarate + Q10H2 (in Respiratory electron transport)

Step 3: Succinate + Q10 => Fumarate + Q10H2
SUCCA [mitochondrial matrix] + CoQ [mitochondrial inner membrane] → CoQH2 [mitochondrial inner membrane] + FUMA [mitochondrial matrix]
Catalysed by: SDH complex [mitochondrial inner membrane], succinate dehydrogenase (quinone) activity (EC 1.3.5.1)
Negative regulators: itaconate [mitochondrial matrix] | TRAP1 [mitochondrial matrix]
The succinate dehydrogenase complex (SDH, complex II), associated with the inner mitochondrial membrane, catalyzes the dehydrogenation of succinate to fumarate, reducing ubiquinone (Q10) to ubiquinol (Q10H2) on the membrane part of the enzyme. FAD is covalently bound to His-99 of the SDHA subunit (PDB 6VAX; Sharma et al., 2020). The redox potential of Q10H2 is then used in the electron transfer chain to drive a proton motive force to generate ATP (Devertanian et al., 1964; Renkema et al., 2015)
The endogenous metabolite itaconate has been shown to bind and inhibit Complex II, leading to an accumulation of succinate. Elevated succinate levels modulate immune, hypoxic and metabolic reprogramming pathways, including during oncogenesis (Booth et al, 1952; Selak et al., 2005; Cordes et al., 2016; reviewed by Hayash et al., 2018; Peace & O'Neill, 2022). The mitochondrial heat shock protein 75 kDa (TRAP1) inhibits Complex II which elicits respiratory downregulation, leading to a pseudohypoxic state. This state is caused by succinate-dependent HIF1-alpha stabilisation which, in turn, can promote tumorigenesis (Sciacovelli et al. 2013, Yoshida et al. 2013, Guzzo et al. 2014).
Mutations in all four SDH subunits (SDHA, SDHB, SDHC, SDHD) have been reported, leading to distinct phenotypes of SDH deficiency and tumors (reviewed by Briere et al., 2005).
Where:
  CoQ = coenzyme Q10
  CoQH2 = ubiquinol-10
  FUMA = fumarate(2-)
  SDH complex = complex of SDHB:2Fe-2S:3Fe-4S:4Fe-4S, FAD-SDHA, SDHC:SDHD:heme b
  SDHB:2Fe-2S:3Fe-4S:4Fe-4S = complex of 3Fe-4S, 4Fe-4S, 2Fe-2S, SDHB
  FAD-SDHA: with 1'-(8alpha-FAD)-L-histidine at 99
  SDHC:SDHD:heme b = complex of HBUT, SDHD, heme b, SDHC
  HBUT = 4-hydroxybutyrate
PMID: 27374498, 17182618, 15987702, 15652751, 25564869, 23747254, 16143825, 14946179, 27189937, 23564345, 14249115, 30844107
Follows, from another pathway: ALDH5A1 dehydrogenates SUCCSA to SUCCA (in Degradation of GABA); SDHA:SDHB binds to SDHC:SDHD (in Maturation of TCA enzymes and regulation of TCA cycle)
Followed by: step 4

Step 4: fumarate + H2O => (S)-malate
FUMA + H2O → MAL
Location: mitochondrial matrix
Catalysed by: FH tetramer, fumarate hydratase activity (EC 4.2.1.2)
Mitochondrial fumarate hydratase (FH) tetramer catalyzes the reversible reaction of fumarate and water to form malate, the seventh step of the TCA cycle (Ajalla Aleixo et al., 2019; Wang et al., 2020). Mutations in the FH gene can lead to fumarase deficiency (FMRD, MIM:606812) or to leiomyomatosis and renal cell cancer (HLRCC, MIM:150800) (Bourgeron et al., 1994; reviewed by Giallongo et al, 2023).
Where:
  MAL = (S)-malate(2-)
  FH tetramer = complex of 4 FH
PMID: 33058874, 8200987, 30761759, 37512586
Followed by: step 5
Leads on, in another pathway, to: ME3 tetramer decarboxylates MAL to PYR (in Pyruvate metabolism); ME2 tetramer decarboxylates MAL to PYR (in Pyruvate metabolism); SLC25A10 mediates exchange of malate and phosphate (in Organic anion transport by SLC5/17/25 transporters)

Step 5: MDH2 dimer dehydrogenates MAL
MAL + NAD → NADH + OA + H+
Location: mitochondrial matrix
Catalysed by: MDH2 dimer, L-malate dehydrogenase (NAD+) activity (active unit: MDH2 {palmitoylated-L-cysteine at 138}) (EC 1.1.1.37)
Mitochondrial malate dehydrogenase (MDH2) dimer catalyzes the reversible reaction of malate and NAD+ to form oxaloacetate (OA) and NADH + H+ (Luo et al. 2006; Eo et al., 2022). This reaction is highly endergonic but is pulled in the direction annotated here when the TCA cycle is operating. The active enzyme is a palmitoylated homodimer (Sanchez et al. 1998; Pei et al., 2022). Mutations in MDH2 can cause infantile epileptic encephalopathy (DEE51, MIM:617339; see Priestley et al., 2022).
Where:
  OA = oxaloacetate(2-)
  MDH2 dimer = complex of 2 MDH2 {palmitoylated-L-cysteine at 138}
PMID: 36420423, 35366151, 16740313, 36139014, 9792106
Follows, from another pathway: SLC25A11 exchanges 2-OG and MAL (in Malate-aspartate shuttle)
Followed by: step 6
Leads on, in another pathway, to: FAHD1 dimer hydrolyses OA to PYR (in Pyruvate metabolism); NADH enters the respiratory chain at Complex I (in Respiratory electron transport); OGDH dimer decarboxylates 2-OG (in Succinyl-CoA Biosynthesis); GOT2 transaminates OA and L-Glu (in Malate-aspartate shuttle)

Step 6: CS acetylates OA to citrate
Ac-CoA + H2O + OA → Citrate + CoA + H+
Location: mitochondrial matrix
Catalysed by: N6,N6,N6-trimethyl-K395-CS dimer, obsolete citrate (Si)-synthase activity (EC 2.3.3.1)
Mitochondrial citrate synthase (CS) dimer catalyzes the irreversible reaction of acetyl-CoA, water, and oxaloacetate to form citrate and coenzyme A. This reaction is the entry point of two-carbon units into the citric acid cycle. The reaction is subject to allosteric regulation. Most of the time, CS is trimethylated on Lys-395 which attenuates its enzymatic activity (Malecki et al. 2017). The gene encoding the human enzyme has been cloned (Goldenthal et al. 1998), but the enzyme has not been characterized in detail. Its properties are inferred from those of the well-studied homologous pig enzyme (e.g., Morgunov and Srere 1998).
CS dimer, malate dehydrogenase MDH2, and aconitase ACO2 form a multienzyme complex ("metabolon") that optimally channels the substrate flow between them (Fahien & Kmiotek, 1983; Wu & Minteer, 2014; Omini et al., 2021).
Where:
  Ac-CoA = acetyl-CoA(4-)
  N6,N6,N6-trimethyl-K395-CS dimer = complex of 2 N6,N6,N6-trimethyl-K395-CS
  N6,N6,N6-trimethyl-K395-CS: with N6,N6,N6-trimethyl-L-lysine at 395
PMID: 25537779, 28887308, 6824331, 9809442, 9792662, 34548590
Follows, from another pathway: PC carboxylates PYR to OA (in Gluconeogenesis); CSKMT methylates Citrate Synthase (in Maturation of TCA enzymes and regulation of TCA cycle); 2-methyl-3-oxobutanoyl-CoA + CoA => acetyl-CoA + propanoyl-CoA (in Branched-chain amino acid catabolism)
Followed by: step 7
Leads on, in another pathway, to: SLC25A1 exchanges CIT and MAL (in Organic anion transport by SLC5/17/25 transporters); DLST transfers succinyl to CoA (in Succinyl-CoA Biosynthesis)

Step 7: ACO2 isomerizes citrate
Citrate → ISCIT
Location: mitochondrial matrix
Catalysed by: ACO2:4Fe-4S, aconitate hydratase activity (EC 4.2.1.3)
Negative regulators: ACO2:3Fe-4S
Mitochondrial aconitase (ACO2) reversibly converts citrate to isocitrate via a cis-aconitate intermediate. Mitochondrial aconitase activity has been demonstrated in diverse human tissue extracts (Slaughter et al., 1975), and a protein homologous to the well-characterized porcine enzyme has been purified from human tissues (Baldwin et al., 1991). Mutations in the ACO2 gene can lead to an infantile neurodegenerative disease (ICRD; MIM:614559) and optic atrophy (OPA9; MIM:616289) (see Guehlouz et al., 2021).
Where:
  ISCIT = D-threo-isocitrate(3-)
  ACO2:4Fe-4S = complex of (4Fe-4S)(2+), ACO2
  (4Fe-4S)(2+) = tetra-mu3-sulfido-tetrairon(2+)
  ACO2:3Fe-4S = complex of (3Fe-4S)(1+), ACO2
  (3Fe-4S)(1+) = Fe3S4 iron-sulfur cluster
PMID: 1946331, 1052766, 34354088
Followed by: step 10, step 8

Step 8: IDH2 dimer decarboxylates isocitrate
NADP+ + ISCIT → CO2 + NADPH + 2OG
Location: mitochondrial matrix
Catalysed by: IDH2 dimer, isocitrate dehydrogenase (NADP+) activity (EC 1.1.1.42)
Negative regulators: AcK-IDH2 dimer
Mitochondrial isocitrate dehydrogenase IDH2 catalyzes the irreversible reaction of isocitrate and NADP+ to form alpha-oxoglutarate (αOG, αKG), CO2, and NADPH (Hartong et al. 2008). The structure of the active human enzyme has not been determined experimentally but is inferred to be a homodimer with one Mn++ bound to each subunit based on detailed studies of the homologous pig enzyme (Ceccarelli et al. 2002). NADP-specific IDH2 was the first isocitrate dehydrogenase isoenzyme to be characterized in biochemical studies of the mammalian TCA cycle (Ochoa 1948). Later work with yeast revealed the existence of both NADP-specific (IDH2-homologous) and NAD-specific (IDH3-homologous) enzymes and demonstrated the ADP-dependence of the latter (Kornberg and Pricer 1951), consistent with the now widely accepted view that IDH3 mediates the conversion of isocitrate to alpha-ketoglutarate in the TCA cycle. The recent observation that individuals homozygous for IDH3 mutations that sharply reduce its activity do not show symptoms of deficient energy metabolism in most tissues raises the possibility that the IDH2 reaction may play an accessory role in the TCA cycle (Hartong et al. 2008). Also, IDH2 is a major NADPH producer in the mitochondria and thus plays a crucial role in cellular defense against oxidative stress-induced damage (Jo et al., 2001).
Specific mutations in the IDH2, and also the IDH1 gene, lead to dysfunction of its normal catalytic activity, but also to a new ('neomorphic') function where αOG is reduced to D-2-hydroxyglutarate (D2HG). D2HG is an oncometabolite, accumulating considerably in tumors with mutant IDH. While gliomas with mutant IDH1/2 have a better outcome than those with wild-type IDH, mutant IDH can also lead to the rare metabolic disorder D-2-hydroxyglutaric aciduria 2 (D2HGA2; MIM:613657; Kranendijk et al., 2010; reviewed in Alzial et al., 2021).
Where:
  2OG = 2-oxoglutarate(2-)
  IDH2 dimer = complex of 2 IDH2, 2 Mn2+
  AcK-IDH2 dimer = complex of 2 AcK-IDH2
  AcK-IDH2: with N6-acetyl-L-lysine at 413
PMID: 12207025, 14832224, 18806796, 20847235, 18914071, 11278619
Followed by: step 9
Leads on, in another pathway, to: Carbonic anhydrase hydrates carbon dioxide (mitochondria) (in Reversible hydration of carbon dioxide); H2O + CO2 -> H+ + HCO3- (in Erythrocytes take up carbon dioxide and release oxygen); Carbonic anhydrase hydrates carbon dioxide (plasma membrane) (in Reversible hydration of carbon dioxide); RHAG transports CO2 from extracellular region to cytosol (in Erythrocytes take up carbon dioxide and release oxygen); AQP1 tetramer transports CO2 from extracellular region to cytosol (in Erythrocytes take up carbon dioxide and release oxygen); OGDH dimer decarboxylates 2-OG (in Succinyl-CoA Biosynthesis); Carbonic anhydrase hydrates carbon dioxide (cytosol) (in Reversible hydration of carbon dioxide)

Step 9: NNT dimer transfers proton from NADPH to NAD+
NADPH [mitochondrial matrix] + NAD [mitochondrial matrix] + H+ [mitochondrial intermembrane space] → NADH [mitochondrial matrix] + NADP+ [mitochondrial matrix] + H+ [mitochondrial matrix]
Catalysed by: NNT dimer [mitochondrial inner membrane], NAD(P)+ transhydrogenase (Si-specific) activity (EC 1.6.1.1)
NNT (nicotinamide nucleotide transhydrogenase) associated with the inner mitochondrial membrane catalyzes the reaction of mitochondrial NADPH and NAD+ to form NADP+ and NADH. The reaction is coupled to the translocation of a proton across the inner mitochondrial membrane into the mitochondrial matrix (Arkblad et al., 1996; White et al., 2000). The active form of NNT is inferred to be a homodimer based on the known structure of its bovine homolog (Yamaguchi & Hatefi, 1991) and the structure of the ovine homolog (Kampjut & Sazanow, 2019).
Mutations in NNT can lead to glucocorticoid deficiency (GCCD4; MIM:614736; reviewed in Francisco et al., 2021).
Where:
  NNT dimer = complex of 2 NNT
PMID: 10673423, 8616157, 2005110, 34155914, 31462775
Followed by: step 8
Leads on, in another pathway, to: NADH enters the respiratory chain at Complex I (in Respiratory electron transport); OGDH dimer decarboxylates 2-OG (in Succinyl-CoA Biosynthesis)

Step 10: IDH3 complex decarboxylates isocitrate
NAD + ISCIT → CO2 + NADH + 2OG
Location: mitochondrial matrix
Catalysed by: IDH3 octamer, isocitrate dehydrogenase (NAD+) activity (active unit: IDH3A) (EC 1.1.1.41)
Activated by: ADP
Negative regulators: NADH | ATP
Mitochondrial isocitrate dehydrogenase IDH3 catalyzes the irreversible reaction of isocitrate and NAD+ to form alpha-ketoglutarate, CO2, and NADH. The enzyme is a heterooctamer containing two copies of a heterotetramer of two IDH3A, one IDH3B, one IDH3G, and two Mn++ (PDB 7CE3; Sun et al., 2020; Dange and Colman, 2010). It is activated by ADP (Soundar et al., 2003, 2006; Bzymek and Colman, 2007) and inhibited by NADH and high concentrations of ATP (Cohen & Colman, 1972; Sun et al., 2020). This is the first of four oxidation reactions in the citric acid cycle and the first decarboxylation.
Mutations in the IDH3A, IDH3B gene can cause retinitis pigmentosa (RP46; MIM:612572; RP90; MIM:619007) (Hartong et al., 2008).
Where:
  IDH3 octamer = complex of 2 IDH3 complex
  IDH3 complex = complex of 2 IDH3A, IDH3B, 2 Mn2+, IDH3G
PMID: 14555658, 20435888, 4336621, 18806796, 17432878, 33349631, 16737955
Leads on, in another pathway, to: Carbonic anhydrase hydrates carbon dioxide (mitochondria) (in Reversible hydration of carbon dioxide); NADH enters the respiratory chain at Complex I (in Respiratory electron transport); H2O + CO2 -> H+ + HCO3- (in Erythrocytes take up carbon dioxide and release oxygen); Carbonic anhydrase hydrates carbon dioxide (plasma membrane) (in Reversible hydration of carbon dioxide); RHAG transports CO2 from extracellular region to cytosol (in Erythrocytes take up carbon dioxide and release oxygen); AQP1 tetramer transports CO2 from extracellular region to cytosol (in Erythrocytes take up carbon dioxide and release oxygen); OGDH dimer decarboxylates 2-OG (in Succinyl-CoA Biosynthesis); Carbonic anhydrase hydrates carbon dioxide (cytosol) (in Reversible hydration of carbon dioxide)

Members (sub-pathways included) (34): ACAT1, ACO2, CS, CSKMT, DLD, DLST, FH, FXN, IDH2, IDH3A, IDH3B, IDH3G, ISCA1, ISCA2, ISCU, KGD4, LYRM4, MDH2, NFS1, NNT, OGDH, SDHA, SDHAF1, SDHAF2, SDHAF3, SDHAF4, SDHB, SDHC, SDHD, SIRT3, SUCLA2, SUCLG1, SUCLG2, TRAP1